Peptidyl-lysine modification to peptidyl-hypusine enabled by dhps Drer
Organism: Danio rerio
Type: Gene Ontology causal activity model

Activities:
1. activity of dhps [mutant phenotype: PMID 39334388]
   is causally upstream of or within peptidyl-hypusine biosynthetic process [mutant phenotype: PMID 39334388]

Gene products: dhps